Rad18-dependent SUMOylation of human specialized DNA polymerase eta is required to prevent under-replicated DNA
Rad18-dependent SUMOylation of human specialized DNA polymerase eta is required to prevent under-replicated DNA. Emmanuelle Despras, et al. Nat Commun. 2016;7:13326. PMC5097173, Figure 10

During unperturbed S phase or after a low dose of APH, SUMOylation of polη on K163 promotes its recruitment to replication forks to allow the timely completion of the replication of specific genomic regions presumably bearing non-B DNA structures. This PTM relies on the ternary complex formed by polη, Rad18 and the SUMO ligase PIAS1 and is independent of Rad18 ubiquitin ligase activity. Whether polη function at difficult to replicate DNA sequences also requires Rad18-independent PCNA ubiquitination remains to be established. After ultraviolet exposure, PCNA is ubiquitinated at forks stalled by photoproducts by the Rad18/Rad6 complex, which allows accumulation of polη at damaged sites, as already described. However, SUMOylation of polη on K163 may also contribute, to a minor extent, to the recruitment of the polymerase, constituting an alternative pathway in cells deficient in PCNA ubiquitination.

Text mining of the figure suggests these Homo sapiens genes: RAD18, POLN, PIAS1, PCNA
